Molybdopterin biosynthesis in Thermus thermophilus (strain ATCC BAA-163 / DSM 7039 / HB27)

Class: Cofactor biosynthesis

Member: Sulfur carrier protein adenylyltransferase, gene ttuC (TT_C0979), UniProt Q72J02, EC 2.7.7.80, 2.7.7.73, 2.7.7.-
  [molybdopterin-synthase sulfur-carrier protein]-C-terminal Gly-Gly + ATP + H(+) = [molybdopterin-synthase sulfur-carrier protein]-C-terminal Gly-Gly-AMP + diphosphate [RHEA:43616] PMID:19037260
  [ThiS sulfur-carrier protein]-C-terminal Gly-Gly + ATP + H(+) = [ThiS sulfur-carrier protein]-C-terminal Gly-Gly-AMP + diphosphate [RHEA:43344] PMID:19037260
  [TtuB sulfur-carrier protein]-C-terminal Gly-Gly + ATP + H(+) = [TtuB sulfur-carrier protein]-C-terminal Gly-Gly-AMP + diphosphate [RHEA:55168] PMID:19037260
  Cofactors: Zn(2+)
  Regulation: Enzymatic activity may be regulated by TtuB conjugation.
  Evidence for the pathway: experimental (PMID:19037260)
